D-lactate dehydrogenase (quinone)
KEGG ortholog K03777
Symbol: dld
EC: 1.1.5.12

[Reactions catalysed]
- (R)-Lactate + NAD+ <=> Pyruvate + NADH + H+ (R00704)
- (R)-Lactate + Quinone <=> Pyruvate + Hydroquinone (R11591)

[Pathways]
- Pyruvate metabolism (map00620)
- Metabolic pathways (map01100)
- Microbial metabolism in diverse environments (map01120)

[Functional classification]
- Enzymes > 1. Oxidoreductases > 1.1  Acting on the CH-OH group of donors > 1.1.5  With a quinone or similar compound as acceptor > 1.1.5.12  D-lactate dehydrogenase (quinone)

[Genes in model organisms]
- Escherichia coli K-12 MG1655: dld

[Cross-references]
- COG: COG0277
- GO: 0102029

[References]
- Kohn LD and Kaback HR. Mechanisms of active transport in isolated bacterial membrane vesicles. XV. Purification and properties of the membrane-bound D-lactate dehydrogenase from Escherichia coli. J Biol Chem 248:7012-7 (1973) PMID:4582730
- Matsushita K and Kaback HR. D-lactate oxidation and generation of the proton electrochemical gradient in membrane vesicles from Escherichia coli GR19N and in proteoliposomes reconstituted with purified D-lactate dehydrogenase and cytochrome o oxidase. Biochemistry 25:2321-7 (1986) PMID:3013300
